Pathway figure: Core components of the Hippo pathway in mammals
Paper: Targeting the Hippo/YAP1 signaling pathway in hepatocellular carcinoma: From mechanisms to therapeutic drugs (Review). Shenghao Li, et al. Int J Oncol. 2024 Sep;65(3). PMC11302957, F1
Text mining of the figure suggests these Homo sapiens genes: YAP1, MST1, SAV1, LATS1, AXL, AREG, NUAK2

Caption: Core components of the Hippo pathway in mammals. The core of the Hippo pathway is a kinase cascade primarily composed of MST1/2 and LATS1/2. MST1/2, in conjunction with SAV1, phosphorylates and activates LATS1/2 kinase. Subsequently, LATS1/2 kinase binds to MOB1 to phosphorylate the downstream effector molecules YAP1 and TAZ. Phosphorylated YAP1 and TAZ bind to 14-3-3 and remain in the cytoplasm, losing their transcriptional co-activation abilities. When Hippo signaling pathway activity is inhibited, YAP1 and TAZ undergo dephosphorylation. The dephosphorylated YAP1/TAZ translocate to the nucleus, where they interact with other transcription factors, including TEAD, to induce gene expression that promotes cell proliferation and inhibits apoptosis. CTGF and CYR61 are among the targets identified for YAP1 and TAZ. MST1/2, mammalian STE20-like 1/2; SAV1, salvador homologue 1; LATS1/2, large tumor suppressor 1/2; YAP1, yes-associated protein 1; TAZ, transcriptional coactivator with PDZ-binding motif; TEAD, TEA domain family member; AREG, amphiregulin; CTGF, connective tissue growth factor; CYR61, cysteine-rich angiogenic inducer 61; AXL, AXL receptor tyrosine kinase; NUAK2, NUAK family SNF1-like kinase 2; MOB1, MOB kinase activator 1; P, phosphate
